Pathway figure: Calcium sensitization pathway in smooth muscle cells
Paper: Pharmacological insights into Arthrospira platensis (Oscillatoriaceae): Ethnopharmacology, mechanisms, and therapeutic potential in smooth muscle disorders. Anderson Fellyp Avelino Diniz, et al. Front Pharmacol. 2025;16(NA). PMC12611896, F6

Caption: Calcium sensitization pathway in smooth muscle cells. (1) Several agonists—including angiotensin II, norepinephrine and endothelin (in vascular smooth muscle), acetylcholine (in airway or GI smooth muscles) or oxytocin (in uterine smooth muscle) — bind to their respective receptors, triggering a conformational change that recruits G12/13 proteins and promotes the exchange of GDP for GTP. (2) This causes steric hindrance and dissociation of the α-GTP subunit from the βγ dimer. (3) The α-GTP subunit activates Rho guanine nucleotide exchange factor (RhoGEF). (4) which exchanges GDP for GTP to activate RhoA, a monomeric G protein. (5) RhoA phosphorylates and activates Rho-associated kinase (ROCK). (6) ROCK phosphorylates the myosin light chain, enhancing actin–myosin interaction; (7) it also phosphorylates and inhibits the catalytic subunit MYPT1 of myosin light chain phosphatase (MLCP), preventing dephosphorylation of contractile filaments. (8) Additionally, ROCK phosphorylates and activates zipper-interacting protein kinase (ZIPK), (9–10) which further inhibits MLCP and promotes myosin light chain phosphorylation. (11) RhoA also activates phospholipase D (PLD), (12) which hydrolyzes phosphatidylcholine (PC) to (13) generate phosphatidic acid (PA), (14) which is converted to diacylglycerol (DAG) by cytosolic phosphohydrolases. (15) DAG activates calcium-independent PKC isoforms, (16) which phosphorylate and activate CPI-17, an inhibitory protein that suppresses the PP1cδ regulatory subunit of MLCP. Inhibition of MLCP through this calcium sensitization pathway enhances smooth muscle contraction
